Pathway: IMP biosynthesis via salvage pathway
Organism: Staphylococcus aureus (strain N315)

Class: Purine metabolism

Sub-pathway: IMP from hypoxanthine
Step 1 of 1: Hypoxanthine-guanine phosphoribosyltransferase, gene hpt (SA0468), UniProt P99085, EC 2.4.2.8
  hypoxanthine + 5-phospho-alpha-D-ribose 1-diphosphate => IMP + diphosphate [RHEA:17973]
  guanine + 5-phospho-alpha-D-ribose 1-diphosphate => GMP + diphosphate [RHEA:25424]
  Cofactors: Mg(2+)
  Location: Cytoplasm
  Evidence for the pathway: by similarity
